Functional roles, each with the reactions it catalyses.

SSU ribosomal protein S10p (S20e)
  rxn13782: (nothing) <=> Protein biosynthesis
SSU ribosomal protein S11p (S14e)
  rxn13782: (nothing) <=> Protein biosynthesis
SSU ribosomal protein S12p (S23e)
  rxn13782: (nothing) <=> Protein biosynthesis
SSU ribosomal protein S13p (S18e)
  rxn13782: (nothing) <=> Protein biosynthesis
SSU ribosomal protein S14p (S29e)
  rxn13782: (nothing) <=> Protein biosynthesis
SSU ribosomal protein S15p (S13e)
  rxn13782: (nothing) <=> Protein biosynthesis
SSU ribosomal protein S16p
  rxn13782: (nothing) <=> Protein biosynthesis
SSU ribosomal protein S17p (S11e)
  rxn13782: (nothing) <=> Protein biosynthesis
SSU ribosomal protein S18p
  rxn13782: (nothing) <=> Protein biosynthesis
SSU ribosomal protein S19p (S15e)
  rxn13782: (nothing) <=> Protein biosynthesis
SSU ribosomal protein S20p
  rxn13782: (nothing) <=> Protein biosynthesis
SSU ribosomal protein S21p
  rxn13782: (nothing) <=> Protein biosynthesis
SSU ribosomal protein S2p (SAe)
  rxn13782: (nothing) <=> Protein biosynthesis
SSU ribosomal protein S3p (S3e)
  rxn13782: (nothing) <=> Protein biosynthesis
SSU ribosomal protein S4p (S9e)
  rxn13782: (nothing) <=> Protein biosynthesis
SSU ribosomal protein S5p (S2e)
  rxn13782: (nothing) <=> Protein biosynthesis
SSU ribosomal protein S6p
  rxn13782: (nothing) <=> Protein biosynthesis
SSU ribosomal protein S7p (S5e)
  rxn13782: (nothing) <=> Protein biosynthesis
SSU ribosomal protein S8p (S15Ae)
  rxn13782: (nothing) <=> Protein biosynthesis
SSU ribosomal protein S9p (S16e)
  rxn13782: (nothing) <=> Protein biosynthesis

The SEED subsystem above is Ribosome SSU bacterial.
Class: Protein Metabolism > Protein biosynthesis